# acetate uptake transporter family protein
KEGG ortholog K07034
Symbol: GPR1, satP, ATO, ADY2, ACPA

Functional classification
- KEGG Orthology (KO) > Brite Hierarchies > Protein families: signaling and cellular processes > Transporters
- Transporters > Other transporters > Electrochemical potential-driven transporters

Genes in model organisms
- Saccharomyces cerevisiae (budding yeast): ADY2, ATO3, ATO2
- Escherichia coli K-12 MG1655: satP
- Schizosaccharomyces pombe (fission yeast): mug86

Cross-references
- COG: COG1584
- GO: 0015123 0008519
- TC: 2.A.96.1

References
- Augstein A et al. Characterization, localization and functional analysis of Gpr1p, a protein affecting sensitivity to acetic acid in the yeast Yarrowia lipolytica. Microbiology (Reading) 149:589-600 (2003) doi:10.1099/mic.0.25917-0
- Sa-Pessoa J et al. SATP (YaaH), a succinate-acetate transporter protein in Escherichia coli. Biochem J 454:585-95 (2013) doi:10.1042/BJ20130412
- Song P et al. Enhancing Acetate Utilization in Phaeodactylum tricornutum through the Introduction of Acetate Transport Protein. Biomolecules 14:822 (2024) doi:10.3390/biom14070822
- Robellet X et al. AcpA, a member of the GPR1/FUN34/YaaH membrane protein family, is essential for acetate permease activity in the hyphal fungus Aspergillus nidulans. Biochem J 412:485-93 (2008) doi:10.1042/BJ20080124
- Welte C et al. Experimental evidence of an acetate transporter protein and characterization of acetate activation in aceticlastic methanogenesis of Methanosarcina mazei. FEMS Microbiol Lett 359:147-53 (2014) doi:10.1111/1574-6968.12550
- Ribas D et al. The acetate uptake transporter family motif "NPAPLGL(M/S)" is essential for substrate uptake. Fungal Genet Biol 122:1-10 (2019) doi:10.1016/j.fgb.2018.10.001
